a ganglioside GM1b + H2O = a ganglioside GA1 + N-acetylneuraminate
Rhea reaction RHEA:48464

Left side:
- a ganglioside GM1b [α-N-acetylneuraminosyl-(2→3)-β-D-galactosyl-(1→3)-N-acetyl-β-D-galactosaminyl-(1→4)-β-D-galactosyl-(1→4)-β-D-glucosyl-(1↔1')-ceramide(1−)]: CHEBI:90151; formula C41H66N3O31R2, charge -1; SMILES [1*][C@@H](O)[C@H](CO[C@@H]1O[C@H](CO)[C@@H](O[C@@H]2O[C@H](CO)[C@H](O[C@@H]3O[C@H](CO)[C@H](O)[C@H](O[C@@H]4O[C@H](CO)[C@H](O)[C@H](O[C@]5(C(=O)[O-])C[C@H](O)[C@@H](NC(C)=O)[C@H]([C@H](O)[C@H](O)CO)O5)[C@H]4O)[C@H]3NC(C)=O)[C@H](O)[C@H]2O)[C@H](O)[C@H]1O)NC([2*])=O
- H2O [water]: CHEBI:15377; formula H2O, charge 0; SMILES O
Right side:
- a ganglioside GA1 [β-D-galactosyl-(1→3)-N-acetyl-β-D-galactosaminyl-(1→4)-β-D-galactosyl-(1→4)-β-D-glucosyl-(1↔1')-Cer]: CHEBI:88069; formula C30H50N2O23R2, charge 0; SMILES *C(=O)N[C@@H](CO[C@@H]1O[C@H](CO)[C@@H](O[C@@H]2O[C@H](CO)[C@H](O[C@@H]3O[C@H](CO)[C@H](O)[C@H](O[C@@H]4O[C@H](CO)[C@H](O)[C@H](O)[C@H]4O)[C@H]3NC(C)=O)[C@H](O)[C@H]2O)[C@H](O)[C@H]1O)[C@@H](*)O
- N-acetylneuraminate: CHEBI:35418; formula C11H18NO9, charge -1; SMILES CC(=O)N[C@H]1[C@H]([C@H](O)[C@H](O)CO)OC(O)(C(=O)[O-])C[C@@H]1O
Reaction SMILES (left to right): [1*][C@@H](O)[C@H](CO[C@@H]1O[C@H](CO)[C@@H](O[C@@H]2O[C@H](CO)[C@H](O[C@@H]3O[C@H](CO)[C@H](O)[C@H](O[C@@H]4O[C@H](CO)[C@H](O)[C@H](O[C@]5(C(=O)[O-])C[C@H](O)[C@@H](NC(C)=O)[C@]([H])([C@H](O)[C@H](O)CO)O5)[C@H]4O)[C@H]3NC(C)=O)[C@H](O)[C@H]2O)[C@H](O)[C@H]1O)NC([2*])=O.[H]O[H]>>*C(=O)N[C@@H](CO[C@@H]1O[C@H](CO)[C@@H](O[C@@H]2O[C@H](CO)[C@H](O[C@@H]3O[C@H](CO)[C@H](O)[C@H](O[C@@H]4O[C@H](CO)[C@H](O)[C@H](O)[C@H]4O)[C@H]3NC(C)=O)[C@H](O)[C@H]2O)[C@H](O)[C@H]1O)[C@@H](*)O.[H][C@@]1([C@H](O)[C@H](O)CO)OC(O)(C(=O)[O-])C[C@H](O)[C@H]1NC(C)=O
Status: approved, chemically balanced.
General form of 1 reaction(s):
- a ganglioside GM1b (d18:1(4E)) + H2O = a ganglioside GA1 (d18:1(4E)) + N-acetylneuraminate (RHEA:48468)

Literature: PMID:7287705
